Target: thioredoxin reductase 1
Class: enzyme
Family: Thioredoxin (Trx) system proteins
Genes: human TXNRD1; mouse Txnrd1; rat Txnrd1

Ligands:
TrxR1 inhibitor 6a (inhibitor, binding; pKd 5.1; human; PMID 39869029)
micheliolide (inhibitor, inhibition; pIC50 5.2; human; PMID 35671636)
parthenolide (inhibitor, inhibition; pIC50 5.5; rat; PMID 27002142)
xanthatin (inhibitor, inhibition; human; PMID 29939757)